iB21_1397: purine metabolism
Organism: Escherichia coli BL21(DE3)
1 reaction and 1 gene.

1. Deoxyadenylate kinase (DADK_copy2), EC 2.7.4.11, 2.7.4.13, 2.7.4.3
   ATP + DAMP <=> ADP + DADP  (cytosol)
   Genes: adk
   Rhea 23100, 23103; KEGG R01547; MetaNetX MNXR96117